Relations of Homo sapiens ENTPD1 in Recon X, through Pathway Commons
These relations were computed from reaction records, so a cited paper may support only one of the underlying steps.

ENTPD1 catalyses a step that follows the step catalysed by ACAA1 [PMID 3081514, 3597357, 4062874, 10502673]; ACAA2 [PMID 3081514, 3597357, 4062874, 7592562, 7649996, 7775433 and 11 more]; ACAD10 [PMID 2565344, 3081514]; ACAD11 [PMID 2565344, 3081514]; ACAD8 [PMID 2565344, 3081514]; ACAD9 [PMID 2565344, 3081514]; ACADM [PMID 2565344, 3081514]; ACADS [PMID 2565344, 3081514]; ACADSB [PMID 2565344, 3081514]; ACAT1 [PMID 676035, 7592562]; ACOT2 [PMID 7592562, 9153233, 10092594, 10578051, 10817395, 10944470 and 5 more]; ACOT7 [PMID 7592562, 9153233, 10092594, 10578051, 10817395, 10944470 and 5 more]; ACSL1 [PMID 7592562, 9784915, 10479480, 10675551, 11707336]; ACSL3 [PMID 7592562, 9784915, 10479480, 10675551, 11707336]; ACSL4 [PMID 7592562, 9784915, 10479480, 10675551, 11707336]; ACSL5 [PMID 7592562, 9784915, 10479480, 10675551, 11707336]; ADH1A [PMID 31912, 237878, 4380255, 4436331, 7592562, 8460164 and 4 more]; ADH1B [PMID 31912, 237878, 4380255, 4436331, 7592562, 8460164 and 4 more]; ADH1C [PMID 31912, 237878, 4380255, 4436331, 7592562, 8460164 and 4 more]; ADH4 [PMID 31912, 237878, 4380255, 4436331, 7592562, 8460164 and 4 more]; ADH5 [PMID 31912, 237878, 4380255, 4436331, 7592562, 8460164 and 4 more]; ADH6 [PMID 31912, 237878, 4380255, 4436331, 7592562, 8460164 and 4 more]; ADH7 [PMID 31912, 237878, 4380255, 4436331, 7592562, 8460164 and 4 more]; AGXT2 [PMID 7592562, 9038835, 9783918, 15240345]; ALDH1A3 [PMID 11923312, 11994049, 13163064, 15893380].
ENTPD1 catalyses a step that follows the step catalysed by ALDH1B1 [PMID 3081514, 10453733, 11047755]; ALDH2 [PMID 3081514, 10453733, 11047755]; ALDH3A1 [PMID 11923312, 11994049, 13163064, 15893380]; ALDH3A2 [PMID 3081514, 10453733, 11047755]; ALDH3B1 [PMID 11923312, 11994049, 13163064, 15893380]; ALDH3B2 [PMID 11923312, 11994049, 13163064, 15893380]; ALDH7A1 [PMID 3081514, 10453733, 11047755]; ALDH9A1 [PMID 3081514, 10453733, 11047755]; AMT [PMID 7592562, 15355973]; AOC1 [PMID 8920635, 9653080, 10389141, 15035803, 15230339]; AOC2 [PMID 8920635, 9653080, 10389141, 15035803, 15230339]; AOC3 [PMID 8920635, 9653080, 10389141, 15035803, 15230339]; AUH [PMID 3081514, 7558027, 9073515]; BCKDHB [PMID 2699399, 7592562, 9665099]; CFAP410 [PMID 340460, 2115809, 2923620, 3081514, 3338458, 8401296 and 6 more]; COQ3 [PMID 1965190, 3081514, 7380842, 10777520, 11051212]; CPT2 [PMID 7592562]; CRAT [PMID 3759988, 7592562, 11257506]; CS [PMID 7592562, 9933076, 16006620]; DBI [PMID 3081514, 8001684, 11859412, 16908521, 20511713]; DHODH [PMID 3081514, 9693067, 10727948]; DLD [PMID 1542694, 3081514, 7592562, 15355973]; DLST [PMID 1542694, 3081514, 7592562]; ECHDC2 [PMID 3081514, 7558027, 9073515]; ECHS1 [PMID 3081514, 7558027, 7592562, 8188708, 9073515, 11580916].
ENTPD1 catalyses a step that follows the step catalysed by ENPP1 [PMID 1121274, 1679347, 3194209, 6378901, 7592562, 8241273]; ENTPD3 [PMID 7592562, 8955160, 9675246, 10470077, 10866813, 11923312 and 13 more]; ENTPD8 [PMID 7592562, 11923312, 11994049, 13163064, 15893380]; ESD [PMID 31912, 237878, 4380255, 4436331, 8460164, 8981046 and 3 more]; ETFDH [PMID 3081514, 10444348, 12049629]; ETNPPL [PMID 7592562, 9038835, 9783918, 15240345]; GCAT [PMID 7592562, 10712613]; GCDH [PMID 3081514]; GCSH [PMID 7592562, 15355973]; GLDC [PMID 7592562, 15355973]; GLYAT [PMID 657530, 3707752, 7592562, 10079066, 10903396, 11406611]; GPX2 [PMID 31912, 237878, 4380255, 8981046, 9621574, 10781871 and 4 more]; GPX4 [PMID 31912, 237878, 4380255, 8981046, 9621574, 10781871 and 4 more]; GSS [PMID 31912, 237878, 4380255, 8981046, 9621574, 10781871 and 1 more]; HADHB [PMID 3081514, 3597357, 4062874, 7558027, 7592562, 7649996 and 13 more]; HAGH [PMID 31912, 237878, 4380255, 8550579, 8981046, 9621574 and 3 more]; HMGCS2 [PMID 7592562, 7893153]; LEFTY1 [PMID 3081514, 3597357, 9214289]; MAOA [PMID 8920635, 9653080, 10389141, 15035803, 15230339]; MAOB [PMID 8920635, 9653080, 10389141, 15035803, 15230339]; MARK1 [PMID 340460, 2115809, 2923620, 3081514, 3338458, 8401296 and 6 more]; MCAT [PMID 7592562, 12882974]; MCCC1 [PMID 7059658, 7592562]; MCCC2 [PMID 7059658, 7592562]; MECR [PMID 31912, 237878, 4380255, 8981046, 9621574, 9639574 and 4 more].
ENTPD1 catalyses a step that follows the step catalysed by MMUT [PMID 7592562, 8990001]; MYO5B [PMID 3081514, 3597357, 4062874, 10502673]; NAGS [PMID 7126172, 7592562, 8898873, 12459178, 12594532]; NDUFA1 [PMID 3081514, 7180843, 19185523, 19185524]; NDUFA10 [PMID 3081514, 7180843, 19185523, 19185524]; NDUFA11 [PMID 3081514, 7180843, 19185523, 19185524]; NDUFA12 [PMID 3081514, 7180843, 19185523, 19185524]; NDUFA13 [PMID 3081514, 7180843, 19185523, 19185524]; NDUFA2 [PMID 3081514, 7180843, 19185523, 19185524]; NDUFA3 [PMID 3081514, 7180843, 19185523, 19185524]; NDUFA4 [PMID 3081514, 7180843, 19185523, 19185524]; NDUFA5 [PMID 3081514, 7180843, 19185523, 19185524]; NDUFA6 [PMID 3081514, 7180843, 19185523, 19185524]; NDUFA7 [PMID 3081514, 7180843, 19185523, 19185524]; NDUFA8 [PMID 3081514, 7180843, 19185523, 19185524]; NDUFA9 [PMID 3081514, 7180843, 19185523, 19185524]; NDUFAB1 [PMID 3081514, 7180843, 19185523, 19185524]; NDUFB1 [PMID 3081514, 7180843, 19185523, 19185524]; NDUFB10 [PMID 3081514, 7180843, 19185523, 19185524]; NDUFB2 [PMID 3081514, 7180843, 19185523, 19185524]; NDUFB3 [PMID 3081514, 7180843, 19185523, 19185524]; NDUFB4 [PMID 3081514, 7180843, 19185523, 19185524]; NDUFB5 [PMID 3081514, 7180843, 19185523, 19185524]; NDUFB6 [PMID 3081514, 7180843, 19185523, 19185524]; NDUFB7 [PMID 3081514, 7180843, 19185523, 19185524].
ENTPD1 catalyses a step that follows the step catalysed by NDUFB8 [PMID 3081514, 7180843, 19185523, 19185524]; NDUFB9 [PMID 3081514, 7180843, 19185523, 19185524]; NDUFC1 [PMID 3081514, 7180843, 19185523, 19185524]; NDUFC2 [PMID 3081514, 7180843, 19185523, 19185524]; NDUFS1 [PMID 3081514, 7180843, 19185523, 19185524]; NDUFS2 [PMID 3081514, 7180843, 19185523, 19185524]; NDUFS3 [PMID 3081514, 7180843, 19185523, 19185524]; NDUFS4 [PMID 3081514, 7180843, 19185523, 19185524]; NDUFS5 [PMID 3081514, 7180843, 19185523, 19185524]; NDUFS6 [PMID 3081514, 7180843, 19185523, 19185524]; NDUFS7 [PMID 3081514, 7180843, 19185523, 19185524]; NDUFS8 [PMID 3081514, 7180843, 19185523, 19185524]; NDUFV1 [PMID 3081514, 7180843, 19185523, 19185524]; NDUFV2 [PMID 3081514, 7180843, 19185523, 19185524]; NDUFV3 [PMID 3081514, 7180843, 19185523, 19185524]; NME1 [PMID 31912, 237878, 1968061, 3511062, 4380255, 8529670 and 6 more]; NME1-NME2 [PMID 31912, 237878, 1968061, 3511062, 4380255, 8981046 and 3 more]; NME2 [PMID 31912, 237878, 1968061, 3511062, 4380255, 8529670 and 6 more]; NME3 [PMID 31912, 237878, 1968061, 3511062, 4380255, 8529670 and 5 more]; NME4 [PMID 31912, 237878, 1968061, 3511062, 4380255, 8529670 and 6 more]; NME5 [PMID 31912, 237878, 1968061, 3511062, 4380255, 8529670 and 5 more]; NME6 [PMID 31912, 237878, 1968061, 3511062, 4380255, 8529670 and 5 more]; NME7 [PMID 31912, 237878, 1968061, 3511062, 4380255, 8529670 and 5 more]; OGDH [PMID 1542694, 3081514, 7592562]; OXCT1 [PMID 7592562, 10964512, 11756565].
ENTPD1 catalyses a step that follows the step catalysed by OXCT2 [PMID 7592562, 10964512, 11756565]; PANK1 [PMID 1121274, 1679347, 3194209, 6378901, 7592562, 8241273]; PANK2 [PMID 1121274, 1679347, 3194209, 6378901, 7592562, 8241273]; PANK3 [PMID 1121274, 1679347, 3194209, 6378901, 7592562, 8241273]; PANK4 [PMID 1121274, 1679347, 3194209, 6378901, 7592562, 8241273]; PDHX [PMID 1542694, 3081514, 7592562]; PECR [PMID 31912, 237878, 4380255, 8981046, 9621574, 9639574 and 4 more]; PFKL [PMID 340460, 2115809, 2923620, 3081514, 3338458, 8401296 and 6 more]; PFKM [PMID 340460, 2115809, 2923620, 3081514, 3338458, 8401296 and 6 more]; PFKP [PMID 340460, 2115809, 2923620, 3081514, 3338458, 8401296 and 6 more]; PIPOX [PMID 7592562, 10444331]; PKLR [PMID 31912, 237878, 1968061, 3126495, 3511062, 4380255 and 6 more]; PKM [PMID 31912, 237878, 1854723, 1968061, 3511062, 4380255 and 6 more]; PYCR1 [PMID 3081514, 3597357, 9214289]; PYCR2 [PMID 3081514, 3597357, 9214289]; PYCR3 [PMID 3081514, 3597357, 9214289]; RRM1 [PMID 7592562]; RRM2 [PMID 7592562]; RRM2B [PMID 7592562]; SARDH [PMID 7592562, 10444331]; SCD [PMID 7592562, 8076640, 9620315]; SCD5 [PMID 7592562, 8076640, 9620315]; SCP2 [PMID 7592562, 10706581]; SDS [PMID 34392, 6151837, 7592562, 7696329, 11322891, 12545200 and 1 more]; SHMT2 [PMID 627563, 7592562, 8505317, 8611185, 9038835].
ENTPD1 catalyses a step that follows the step catalysed by SLC25A10 [PMID 4441366, 12763039, 14598172, 16475804, 17459792]; SLC25A16 [PMID 7592562, 14598172]; SLC5A1 [PMID 2490366, 8063771, 8955160, 9676430, 11024018, 11034615 and 1 more]; SLC7A9 [PMID 31912, 237878, 4380255, 8981046, 9621574, 10781871 and 4 more]; SPR [PMID 1735445, 1988962, 2355017, 6361812, 7592562, 7892212]; SUCLA2 [PMID 7592562, 9765291, 13783048]; SUCLG1 [PMID 7592562, 9765291, 13783048]; SUCLG2 [PMID 7592562, 9765291, 13783048]; TST [PMID 1953758, 9070219, 12763039, 16475804, 17459792]; TUBA8 [PMID 7592562, 8188708, 11580916]; TUSC3 [PMID 3081514, 7180843, 19185523, 19185524]; VNN1 [PMID 3081514, 10453733, 11047755]; VNN2 [PMID 3081514, 10453733, 11047755]; VNN3P [PMID 3081514, 10453733, 11047755].
ENTPD1 catalyses a step that precedes the step catalysed by ACAA1 [PMID 3081514, 3597357, 4062874, 10502673]; ACAA2 [PMID 3081514, 3597357, 4062874, 7592562, 7649996, 7775433 and 17 more]; ACADM [PMID 2565344, 3035565, 7592562, 9819701, 11923312, 11994049 and 4 more]; ACADS [PMID 2565344, 3035565, 7592562, 11923312, 11994049, 13163064 and 3 more]; ACADVL [PMID 7592562, 11923312, 11994049, 13163064, 15893380, 20195903 and 1 more]; ACAT1 [PMID 676035, 7592562, 11923312, 11994049, 13163064, 15893380]; ACOT2 [PMID 7592562, 9153233, 10092594, 10578051, 10817395, 10944470 and 9 more]; ACOT7 [PMID 7592562, 9153233, 10092594, 10578051, 10817395, 10944470 and 9 more]; ACSL1 [PMID 7592562, 9784915, 10479480, 10675551, 11707336, 11923312 and 3 more]; ACSL3 [PMID 7592562, 9784915, 10479480, 10675551, 11707336, 11923312 and 3 more]; ACSL4 [PMID 7592562, 9784915, 10479480, 10675551, 11707336, 11923312 and 3 more]; ACSL5 [PMID 7592562, 9784915, 10479480, 10675551, 11707336, 11923312 and 3 more]; ACSM1 [PMID 3297476, 7592562, 11470804, 11923312, 11994049, 13163064 and 1 more]; ACSS1 [PMID 4326157, 7592562, 11150295, 11923312, 11994049, 13163064 and 1 more]; ADH1A [PMID 31912, 237878, 4380255, 4436331, 7592562, 8460164 and 8 more]; ADH1B [PMID 31912, 237878, 4380255, 4436331, 7592562, 8460164 and 8 more]; ADH1C [PMID 31912, 237878, 4380255, 4436331, 7592562, 8460164 and 8 more]; ADH4 [PMID 31912, 237878, 4380255, 4436331, 7592562, 8460164 and 8 more]; ADH5 [PMID 31912, 237878, 4380255, 4436331, 7592562, 8460164 and 8 more]; ADH6 [PMID 31912, 237878, 4380255, 4436331, 7592562, 8460164 and 8 more]; ADH7 [PMID 31912, 237878, 4380255, 4436331, 7592562, 8460164 and 8 more]; ALAS1 [PMID 2263504, 7592562]; ALAS2 [PMID 2263504, 7592562]; ALDH1B1 [PMID 3081514, 10453733, 11047755]; ALDH2 [PMID 3081514, 10453733, 11047755].
ENTPD1 catalyses a step that precedes the step catalysed by ALDH3A2 [PMID 3081514, 10453733, 11047755]; ALDH6A1 [PMID 1527093, 6418146, 7592562, 10947204, 11923312, 11994049 and 2 more]; ALDH7A1 [PMID 3081514, 10453733, 11047755]; ALDH9A1 [PMID 3081514, 10453733, 11047755]; AMT [PMID 7592562, 15355973]; AUH [PMID 3081514, 7558027, 9073515]; BCKDHA [PMID 1429740, 2914958, 7592562, 9665099, 11013238, 11923312 and 6 more]; BCKDHB [PMID 1429740, 2699399, 2914958, 7592562, 9665099, 11013238 and 7 more]; CAT [PMID 1657986, 3755525, 12763039, 16475804, 17459792]; CFAP410 [PMID 340460, 2115809, 2923620, 3081514, 3338458, 8401296 and 6 more]; CPT2 [PMID 1528846, 1988962, 7592562, 11274214, 11923312, 11994049 and 2 more]; CRAT [PMID 3759988, 7592562, 11257506, 11923312, 11994049, 13163064 and 1 more]; DBI [PMID 3081514, 8001684, 11859412, 16908521, 20511713]; DBT [PMID 1429740, 2914958, 7592562, 11923312, 11994049, 13163064 and 1 more]; DHODH [PMID 3081514, 9693067, 10727948]; DLD [PMID 1429740, 1542694, 2914958, 7592562, 9665099, 11013238 and 10 more]; DLST [PMID 1542694, 7592562, 11923312, 11994049, 13163064, 15893380]; ECHDC2 [PMID 3081514, 7558027, 9073515]; ECHS1 [PMID 3081514, 7558027, 7592562, 9073515, 11923312, 11994049 and 4 more]; ENPP1 [PMID 1121274, 1679347, 3194209, 6378901, 7592562, 8241273 and 4 more]; ENTPD3 [PMID 7592562, 8955160, 9675246, 10470077, 10866813, 11923312 and 13 more]; ENTPD8 [PMID 7592562, 11923312, 11994049, 13163064, 15893380]; ESD [PMID 31912, 237878, 4380255, 4436331, 8460164, 8981046 and 3 more]; ETFDH [PMID 3081514, 10444348, 12049629]; GCAT [PMID 2263504, 7592562, 10712613, 11923312, 11994049, 13163064 and 1 more].
ENTPD1 catalyses a step that precedes the step catalysed by GCDH [PMID 3081514]; GCSH [PMID 7592562, 15355973]; GGT1 [PMID 31912, 237878, 4380255, 8981046, 9621574, 10781871 and 2 more]; GLDC [PMID 7592562, 15355973]; GLO1 [PMID 31912, 237878, 4380255, 7684374, 8449929, 8981046 and 3 more]; GLYAT [PMID 657530, 3707752, 7592562, 10079066, 10903396, 11406611 and 4 more]; GMPS [PMID 4073493, 7592562, 11923312, 11994049, 13163064, 15893380]; GPX2 [PMID 31912, 237878, 4380255, 8981046, 9621574, 10781871 and 4 more]; GPX4 [PMID 31912, 237878, 4380255, 8981046, 9621574, 10781871 and 8 more]; HADH [PMID 7592562, 11923312, 11994049, 13163064, 15893380, 20195903 and 1 more]; HADHB [PMID 3081514, 3597357, 4062874, 7558027, 7592562, 7649996 and 19 more]; LEFTY1 [PMID 3081514, 3597357, 9214289]; MARK1 [PMID 340460, 2115809, 2923620, 3081514, 3338458, 8401296 and 6 more]; MCAT [PMID 7592562, 11923312, 11994049, 12882974, 13163064, 15893380]; MCCC1 [PMID 7059658, 7592562, 11923312, 11994049, 13163064, 15893380]; MCCC2 [PMID 7059658, 7592562, 11923312, 11994049, 13163064, 15893380]; MECR [PMID 31912, 237878, 4380255, 8981046, 9621574, 9639574 and 4 more]; MMUT [PMID 7592562, 8990001]; MYO5B [PMID 3081514, 3597357, 4062874, 10502673]; NAGS [PMID 7126172, 7592562, 8898873, 11923312, 11994049, 12459178 and 3 more]; NDUFA1 [PMID 3081514, 7180843, 19185523, 19185524]; NDUFA10 [PMID 3081514, 7180843, 19185523, 19185524]; NDUFA11 [PMID 3081514, 7180843, 19185523, 19185524]; NDUFA12 [PMID 3081514, 7180843, 19185523, 19185524]; NDUFA13 [PMID 3081514, 7180843, 19185523, 19185524].
ENTPD1 catalyses a step that precedes the step catalysed by NDUFA2 [PMID 3081514, 7180843, 19185523, 19185524]; NDUFA3 [PMID 3081514, 7180843, 19185523, 19185524]; NDUFA4 [PMID 3081514, 7180843, 19185523, 19185524]; NDUFA5 [PMID 3081514, 7180843, 19185523, 19185524]; NDUFA6 [PMID 3081514, 7180843, 19185523, 19185524]; NDUFA7 [PMID 3081514, 7180843, 19185523, 19185524]; NDUFA8 [PMID 3081514, 7180843, 19185523, 19185524]; NDUFA9 [PMID 3081514, 7180843, 19185523, 19185524]; NDUFAB1 [PMID 3081514, 7180843, 19185523, 19185524]; NDUFB1 [PMID 3081514, 7180843, 19185523, 19185524]; NDUFB10 [PMID 3081514, 7180843, 19185523, 19185524]; NDUFB2 [PMID 3081514, 7180843, 19185523, 19185524]; NDUFB3 [PMID 3081514, 7180843, 19185523, 19185524]; NDUFB4 [PMID 3081514, 7180843, 19185523, 19185524]; NDUFB5 [PMID 3081514, 7180843, 19185523, 19185524]; NDUFB6 [PMID 3081514, 7180843, 19185523, 19185524]; NDUFB7 [PMID 3081514, 7180843, 19185523, 19185524]; NDUFB8 [PMID 3081514, 7180843, 19185523, 19185524]; NDUFB9 [PMID 3081514, 7180843, 19185523, 19185524]; NDUFC1 [PMID 3081514, 7180843, 19185523, 19185524]; NDUFC2 [PMID 3081514, 7180843, 19185523, 19185524]; NDUFS1 [PMID 3081514, 7180843, 19185523, 19185524]; NDUFS2 [PMID 3081514, 7180843, 19185523, 19185524]; NDUFS3 [PMID 3081514, 7180843, 19185523, 19185524]; NDUFS4 [PMID 3081514, 7180843, 19185523, 19185524].
ENTPD1 catalyses a step that precedes the step catalysed by NDUFS5 [PMID 3081514, 7180843, 19185523, 19185524]; NDUFS6 [PMID 3081514, 7180843, 19185523, 19185524]; NDUFS7 [PMID 3081514, 7180843, 19185523, 19185524]; NDUFS8 [PMID 3081514, 7180843, 19185523, 19185524]; NDUFV1 [PMID 3081514, 7180843, 19185523, 19185524]; NDUFV2 [PMID 3081514, 7180843, 19185523, 19185524]; NDUFV3 [PMID 3081514, 7180843, 19185523, 19185524]; NME1 [PMID 31912, 237878, 1968061, 3511062, 4380255, 8981046 and 3 more]; NME1-NME2 [PMID 31912, 237878, 1968061, 3511062, 4380255, 8981046 and 3 more]; NME2 [PMID 31912, 237878, 1968061, 3511062, 4380255, 8981046 and 3 more]; NME3 [PMID 31912, 237878, 1968061, 3511062, 4380255, 8981046 and 3 more]; NME4 [PMID 31912, 237878, 1968061, 3511062, 4380255, 8981046 and 3 more]; NME5 [PMID 31912, 237878, 1968061, 3511062, 4380255, 8981046 and 3 more]; NME6 [PMID 31912, 237878, 1968061, 3511062, 4380255, 8981046 and 3 more]; NME7 [PMID 31912, 237878, 1968061, 3511062, 4380255, 8981046 and 3 more]; NT5C [PMID 692402, 6778226, 8955160, 9676430]; NT5C2 [PMID 692402, 6778226, 8529670, 8955160, 9676430]; NT5C3A [PMID 692402, 6778226, 8529670, 8955160, 9676430]; NT5M [PMID 692402, 6778226, 8955160, 9676430]; OGDH [PMID 1542694, 7592562, 11923312, 11994049, 13163064, 15893380]; OXCT1 [PMID 7592562, 10964512, 11756565]; OXCT2 [PMID 7592562, 10964512, 11756565]; PANK1 [PMID 1121274, 1679347, 3194209, 6378901, 7592562, 8241273 and 4 more]; PANK2 [PMID 1121274, 1679347, 3194209, 6378901, 7592562, 8241273 and 4 more]; PANK3 [PMID 1121274, 1679347, 3194209, 6378901, 7592562, 8241273 and 4 more].
ENTPD1 catalyses a step that precedes the step catalysed by PANK4 [PMID 1121274, 1679347, 3194209, 6378901, 7592562, 8241273 and 4 more]; PDHA1 [PMID 7592562, 11923312, 11994049, 12372595, 13163064, 15893380 and 1 more]; PDHA2 [PMID 7592562, 11923312, 11994049, 12372595, 13163064, 15893380 and 1 more]; PDHB [PMID 7592562, 11923312, 11994049, 12372595, 13163064, 15893380 and 1 more]; PDHX [PMID 1542694, 7592562, 11923312, 11994049, 12372595, 13163064 and 2 more]; PECR [PMID 31912, 237878, 4380255, 8981046, 9621574, 9639574 and 4 more]; PFKL [PMID 340460, 2115809, 2923620, 3081514, 3338458, 8401296 and 6 more]; PFKM [PMID 340460, 2115809, 2923620, 3081514, 3338458, 8401296 and 6 more]; PFKP [PMID 340460, 2115809, 2923620, 3081514, 3338458, 8401296 and 6 more]; PKLR [PMID 31912, 237878, 1968061, 3511062, 4380255, 8981046 and 3 more]; PKM [PMID 31912, 237878, 1968061, 3511062, 4380255, 8981046 and 3 more]; PRDX3 [PMID 12427732, 12763039, 16475804, 17459792]; PYCR1 [PMID 3081514, 3597357, 9214289]; PYCR2 [PMID 3081514, 3597357, 9214289]; PYCR3 [PMID 3081514, 3597357, 9214289]; RBAK [PMID 692402, 6778226, 8955160, 9676430]; RDH14 [PMID 692402, 6778226, 8955160, 9676430]; RRM1 [PMID 7592562]; RRM2 [PMID 7592562]; RRM2B [PMID 7592562]; SCD [PMID 7592562, 8076640, 9620315, 11923312, 11994049, 13163064 and 1 more]; SCD5 [PMID 7592562, 8076640, 9620315, 11923312, 11994049, 13163064 and 1 more]; SCP2 [PMID 7592562, 10706581, 11923312, 11994049, 13163064, 15893380]; SHMT2 [PMID 7592562, 8505317, 8611185, 9038835]; SLC25A10 [PMID 4441366, 12763039, 14598172, 16475804, 17459792].
ENTPD1 catalyses a step that precedes the step catalysed by SLC25A16 [PMID 7592562, 11923312, 11994049, 13163064, 14598172, 15893380]; SLC7A9 [PMID 31912, 237878, 4380255, 8981046, 9621574, 10781871 and 4 more]; SPR [PMID 1735445, 1988962, 2355017, 6361812, 7592562, 7892212 and 4 more]; SUCLA2 [PMID 7592562, 9765291, 11923312, 11994049, 13163064, 13783048 and 1 more]; SUCLG1 [PMID 7592562, 9765291, 11923312, 11994049, 13163064, 13783048 and 1 more]; SUCLG2 [PMID 7592562, 9765291, 11923312, 11994049, 13163064, 13783048 and 1 more]; TUSC3 [PMID 3081514, 7180843, 19185523, 19185524]; UROD [PMID 4424886, 4441366, 5099217, 8329439, 10585886, 12763039 and 3 more]; VNN1 [PMID 3081514, 10453733, 11047755]; VNN2 [PMID 3081514, 10453733, 11047755]; VNN3P [PMID 3081514, 10453733, 11047755].
ENTPD1 controls consumption of 2-amino-3-oxoadipic acid [PMID 7592562]; 3'-dephospho-CoA(2-) [PMID 11923312, 11994049, 13163064, 15893380]; ADP [PMID 8955160, 9676430]; ATP(4-) [PMID 8529670, 8955160, 9676430]; coenzyme A(4-) [PMID 7592562]; coenzyme Q10 [PMID 3081514]; crotonoyl-CoA(4-) [PMID 3081514]; glutaryl-CoA(5-) [PMID 3081514]; glutathionate(1-) [PMID 31912, 237878, 4380255, 8981046, 9621574, 10781871 and 1 more]; glutathione disulfide(2-) [PMID 31912, 237878, 4380255, 8981046, 9621574, 10781871 and 1 more]; glycine [PMID 7592562]; hydrogensulfite [PMID 12763039, 16475804, 17459792]; phenylacetaldehyde [PMID 15230339]; phenylacetate [PMID 15230339]; succinyl-CoA(5-) [PMID 7592562]; ubiquinol-10 [PMID 3081514]; water [PMID 8529670, 8955160, 9676430].
ENTPD1 controls production of 2-amino-3-oxoadipic acid [PMID 7592562]; adenosine 5'-monophosphate [PMID 8955160, 9676430]; coenzyme A(4-) [PMID 7592562, 11923312, 11994049, 13163064, 15893380]; coenzyme Q10 [PMID 3081514]; crotonoyl-CoA(4-) [PMID 3081514]; glutaryl-CoA(5-) [PMID 3081514]; glutathionate(1-) [PMID 31912, 237878, 4380255, 8981046, 9621574, 10781871 and 1 more]; glutathione disulfide(2-) [PMID 31912, 237878, 4380255, 8981046, 9621574, 10781871 and 1 more]; glycine [PMID 7592562]; hydrogen peroxide [PMID 12763039, 16475804, 17459792]; phenylacetaldehyde [PMID 15230339]; phenylacetate [PMID 15230339]; succinyl-CoA(5-) [PMID 7592562]; sulfate [PMID 12763039, 16475804, 17459792]; ubiquinol-10 [PMID 3081514].